Pathway: L-leucine biosynthesis
Organism: Actinobacillus pleuropneumoniae serotype 3 (strain JL03)

Class: Amino-acid biosynthesis

Sub-pathway: L-leucine from 3-methyl-2-oxobutanoate
Step 2 of 4: 3-isopropylmalate dehydratase large subunit, gene leuC (APJL_0140), UniProt B0BS44, EC 4.2.1.33
  (2R,3S)-3-isopropylmalate = (2S)-2-isopropylmalate [RHEA:32287]
  Cofactors: [4Fe-4S] cluster
  Function: Catalyzes the isomerization between 2-isopropylmalate and 3-isopropylmalate, via the formation of 2-isopropylmaleate.
  Evidence for the pathway: by sequence model
Step 2 of 4: 3-isopropylmalate dehydratase small subunit, gene leuD (APJL_0139), UniProt B0BS43, EC 4.2.1.33
  (2R,3S)-3-isopropylmalate = (2S)-2-isopropylmalate [RHEA:32287]
  Evidence for the pathway: by sequence model
